Target: FAM167A
Organism: Homo sapiens
Identifier: Q96KS9
Protein name: Protein FAM167A

Regulation collected from pathway and interaction resources:
NR1I2 (Nuclear receptor subfamily 1 group I member 2) induces transcription of FAM167A [HTRI, HTRIdb, DoRothEA confidence D; PMID 19129222]
Binding partners, no direction known: GMCL1 [HINT, HuRI, IntAct; PMID 33961781, 31515488, 32296183]; PRPH [HINT, IntAct; PMID 33961781, 32814053]

Intercellular roles and location: intracellular